Organism: Homo sapiens

Regulation collected from pathway and interaction resources:
1. AR (Androgen receptor) regulates transcription of [this gene product] [HTRIdb; PMID 20610535]

Intercellular roles and location: intracellular

Target: POGLUT3
Identifier: Q7Z4H8
Protein name: Protein O-glucosyltransferase 3